HIF1AN (Homo sapiens): relations recorded in Comparative Toxicogenomics Database
Gene-to-gene relations here were derived automatically, often by joining two papers through a shared chemical. They need not mean that one gene acts on the other.

HIF1AN changes the state of HIF1A [PMID 11641274, 11823643, 12042299, 12080085, 12615973, 14701857 and 2 more].
HIF1AN is affected by (-)-epigallocatechin 3-gallate [PMID 22079256]; 5-chloro-7-iodoquinolin-8-ol [PMID 16973622]; CGP 52608 [PMID 28238834]; Lactic Acid [PMID 30851411]; Manganese [PMID 17175027]; Vitamin E [PMID 19244175]; aflatoxin B1 [PMID 30157460]; amphotericin B [PMID 16189267]; aristolochic acid A [PMID 33212167]; atrazine [PMID 22378314, 31315571]; bisphenol A [PMID 31601247]; cobalt dichloride [PMID 15695372, 16705796, 26174737]; copper(II) sulfate [PMID 25687434]; cyclosporin A [PMID 25562108]; dinophysistoxin 1 [PMID 28939011]; isoprenaline [PMID 24286936]; ivermectin [PMID 32959892]; leflunomide [PMID 28988120]; manganese(II) chloride [PMID 17175027]; nickel dichloride [PMID 16705796]; paracetamol [PMID 22230336]; potassium chromate [PMID 22079256]; sodium arsenite [PMID 30528433]; tetraethylenepentamine [PMID 25687434, 26174737]; valproic acid [PMID 17292431, 25716160, 25979313].
HIF1AN is in a complex with HIF1A; RORA.